# carbazole 1,9a-dioxygenase
EC 1.14.12.22
Class: Oxidoreductases > Acting on paired donors, with incorporation or reduction of molecular oxygen > With NADH or NADPH as one donor, and incorporation of two atoms of oxygen into the other donor
Systematic name: 9H-carbazole,NAD(P)H:oxygen oxidoreductase (2,3-hydroxylating)
Also called: CARDO

Reaction:
9H-carbazole + NAD(P)H + H+ + O2 = 2'-aminobiphenyl-2,3-diol + NAD(P)+

Reactions in KEGG:
Carbazole + Oxygen + NADH + H+ <=> 2'-Aminobiphenyl-2,3-diol + NAD+ (R05414)
Carbazole + NADPH + H+ + Oxygen <=> 2'-Aminobiphenyl-2,3-diol + NADP+ (R09512)

Substrates:
9H-carbazole; NADH; NADPH; H+; O2

Products:
2'-aminobiphenyl-2,3-diol; NAD+; NADP+

Pathways:
Dioxin degradation (map00621)
Metabolic pathways (map01100)
Microbial metabolism in diverse environments (map01120)

Comment:
This enzyme catalyses the first reaction in the pathway of carbazole degradation. The enzyme attacks at the 1 and 9a positions of carbazole, resulting in the formation of a highly unstable hemiaminal intermediate that undergoes a spontaneous cleavage and rearomatization, resulting in 2'-aminobiphenyl-2,3-diol. In most bacteria the enzyme is a complex composed of a terminal oxygenase, a ferredoxin, and a ferredoxin reductase. The terminal oxygenase component contains a nonheme iron centre and a Rieske [2Fe-2S] iron-sulfur cluster.

Orthologs:
carbazole 1,9a-dioxygenase (carAa, K15751)

History:
EC 1.14.12.22 created 2010

References:
Nam JW et al. Purification and characterization of carbazole 1,9a-dioxygenase, a three-component dioxygenase system of Pseudomonas resinovorans strain CA10. Appl Environ Microbiol 68:5882-90 (2002) PMID:12450807
Gai Z et al. The genes coding for the conversion of carbazole to catechol are flanked by IS6100 elements in Sphingomonas sp. strain XLDN2-5. PLoS One 5:e10018 (2010) PMID:20368802
